Pathway figure: Scheme representing the insertional inactivation of mtmTIII and the replacement in the chromosome of the wild-type mtmTIII allele by the in vitro mutated one
Paper: Ketopremithramycins and Ketomithramycins, Four New Aureolic Acid-Type Compounds Obtained upon Inactivation of Two Genes Involved in the Biosynthesis of the Deoxysugar Moieties of the Antitumor Drug Mithramycin by Streptomyces Argillaceus, Reveal Novel Insights into Post-PKS Tailoring Steps of the Mithramycin Biosynthetic Pathway. Lily L. Remsing, et al. J Am Chem Soc. ;124(8):1606-1614. PMC4480631, F4

Caption: Scheme representing the insertional inactivation of mtmTIII and the replacement in the chromosome of the wild-type mtmTIII allele by the in vitro mutated one. B, BamHI; EI, EcoRI; EV, EcoRV; P, PmlI; apr, apramycin resistance gene.
